Straboviridae RNA polymerase sigma factor
KEGG ortholog K22007
Symbol: gp55

## Functional classification
- KEGG Orthology (KO) > Brite Hierarchies > Viral protein families > Viral proteins
- Viral proteins > dsDNA viruses (phages) > Escherichia phage

## Cross-references
- GO: 0016987

## References
- Malys N et al. A bipartite bacteriophage T4 SOC and HOC randomized peptide display library: detection and analysis of phage T4 terminase (gp17) and late sigma factor (gp55) interaction. J Mol Biol 319:289-304 (2002) PMID:12051907
